Caption: Possible pathways leading to the formation of the ketocarotenoids canthaxanthin and astaxanthin, which can be formed from β-carotene through reactions catalyzed by ketolase and hydroxylase enzymes. The crtB gene encodes a phytoene synthase enzyme that catalyzes the formation of phytoene. A “*” indicates a β-carotene ketolase, such as the ketolases encoded by the crtW or bkt1 genes used in this study. This enzyme can use different substrates, so its final products depend on the substrates available.
Paper: Ketocarotenoid Production in Soybean Seeds through Metabolic Engineering. Emily C. Pierce, et al. PLoS One. 2015;10(9):e0138196. PMC4574205, F1
Pathway figure: Ketocarotenoid Production in Soybean Seeds through Metabolic Engineering
